Arabidopsis thaliana: enzymatic reactions outside pathways, EC 4.99

Source: AraCyc

Reactions:
- (E)-(indol-3-yl)acetaldehyde oxime <=> (indol-3-yl)acetonitrile + H2O (EC 4.99.1.6; RXN-1403)
   enzyme: indoleacetaldoxime dehydratase, encoded by AT4G20235, CYP71A13 (AT2G30770), AT4G13290
   enzyme: indole-3-acetaldoxime dehydratase, encoded by CYP71A13 (AT2G30770)
